A biochemical reaction

Equation
Urocortisol + NADP+ <=> Dihydrocortisol + NADPH + H+

Compounds
* NADPH (C00005, C21H30N7O17P3)
* NADP+ (C00006, C21H29N7O17P3)
* H+ (C00080, H)
* Dihydrocortisol (C05471, C21H32O5)
* Urocortisol (C05472, C21H34O5)

Substrate-product pairs
* NADPH / NADP+ (RC00001)
* Dihydrocortisol / Urocortisol (RC00144)

Pathways
* Steroid hormone biosynthesis (map00140)
* Metabolic pathways (map01100)

Name of this reaction: urocortisol:NADP+ oxidoreductase (B-specific)
KEGG reaction R04833

Enzymes
* 3alpha-hydroxysteroid 3-dehydrogenase (Si-specific) (EC 1.1.1.50)

Orthologs
* 3alpha-hydroxysteroid 3-dehydrogenase / chlordecone reductase (AKR1C4, K00037): human AKR1C4
